# DOHH
Organism: Homo sapiens

Complexes listed under this subunit:
1. DOHH x2 [PDB; PDB:4d4z, PDB:4d50]